C1x-C1x:C5x+*-*+O7x:C1x-C1x; C5x-C7x:C1x+*-*+O7x:C1x+O5x-C1x+O6a
KEGG reaction class RC00662 (atom-type changes at the reaction centre, the different atoms and the matched atoms)

## Substrate-product pairs
Cyclopentanone / 5-Valerolactone
Cyclohexanone / epsilon-Caprolactone

## Reactions
Cyclopentanone + Oxygen + NADPH + H+ <=> 5-Valerolactone + NADP+ + H2O (R02554)
Cyclohexanone + Oxygen + NADPH + H+ <=> epsilon-Caprolactone + NADP+ + H2O (R02231)

## Pathways
Caprolactam degradation (rn00930)
Microbial metabolism in diverse environments (rn01120)
Degradation of aromatic compounds (rn01220)

## Orthologs
cyclohexanone monooxygenase [EC:1.14.13.22] (K03379)
